iEKO11_1354: Glycerophospholipid Metabolism (part 2 of 2)
Organism: Escherichia coli KO11FL
246 reactions and 24 genes.

126. Aldose reductase (acetol) (ALR4x)
   Acetol cytosol + H+ + Nicotinamide adenine dinucleotide - reduced → (R)-Propane-1,2-diol + Nicotinamide adenine dinucleotide  (cytosol)
   Genes: EKO11_4366
   MetaNetX MNXR95790

127. Glycerophosphodiester phosphodiesterase (Glycerophosphocholine) (GPDDA1), EC 3.1.4.46, 3.1.4.2
   Sn-Glycero-3-phosphocholine + H2O → Choline + Glycerol 3-phosphate + H+  (cytosol)
   Genes: EKO11_0294
   Rhea 16061, 16063; KEGG R01030; MetaNetX MNXR100410

128. Glycerophosphodiester phosphodiesterase (Glycerophosphocholine) (GPDDA1pp), EC 3.1.4.46, 3.1.4.2
   Sn-Glycero-3-phosphocholine + H2O → Choline + Glycerol 3-phosphate + H+  (periplasm)
   Genes: EKO11_1522
   Rhea 16061, 16063; KEGG R01030; MetaNetX MNXR100410

129. Glycerophosphodiester phosphodiesterase (Glycerophosphoserine) (GPDDA3), EC 3.1.4.46
   Glycerophosphoserine + H2O → Glycerol 3-phosphate + H+ + L-Serine  (cytosol)
   Genes: EKO11_0294
   Rhea 29877, 29875; MetaNetX MNXR100412

130. Glycerophosphodiester phosphodiesterase (Glycerophosphoserine) (GPDDA3pp), EC 3.1.4.46
   Glycerophosphoserine + H2O → Glycerol 3-phosphate + H+ + L-Serine  (periplasm)
   Genes: EKO11_1522
   Rhea 29877, 29875; MetaNetX MNXR100412

131. Glycerophosphodiester phosphodiesterase (Glycerophosphoinositol) (GPDDA5), EC 3.1.4.44
   Sn-Glycero-3-phospho-1-inositol + H2O → Glycerol 3-phosphate + H+ + Myo-Inositol  (cytosol)
   Genes: EKO11_0294
   Rhea 16502, 16501; KEGG R01193; MetaNetX MNXR100414

132. Glycerophosphodiester phosphodiesterase (Glycerophosphoinositol) (GPDDA5pp), EC 3.1.4.44
   Sn-Glycero-3-phospho-1-inositol + H2O → Glycerol 3-phosphate + H+ + Myo-Inositol  (periplasm)
   Genes: EKO11_1522
   Rhea 16502, 16501; KEGG R01193; MetaNetX MNXR100414

133. Lysophospholipase L2 (2-acylglycerophosphotidate, n-C12:0) (LPLIPAL2A120), EC 3.1.1.5
   2-dodecanoyl-sn-glycerol 3-phosphate + H2O → Dodecanoate (n-C12:0) + Glycerol 3-phosphate + 2 H+  (cytosol)
   Genes: EKO11_4532
   MetaNetX MNXR101162

134. Lysophospholipase L2 (2-acylglycerophosphotidate, n-C14:0) (LPLIPAL2A140), EC 3.1.1.5
   2-tetradecanoyl-sn-glycerol 3-phosphate + H2O → Glycerol 3-phosphate + 2 H+ + Tetradecanoate (n-C14:0)  (cytosol)
   Genes: EKO11_4532
   MetaNetX MNXR101163

135. Lysophospholipase L2 (2-acylglycerophosphotidate, n-C14:1) (LPLIPAL2A141), EC 3.1.1.5
   2-tetradec-7-enoyl-sn-glycerol 3-phosphate + H2O → Glycerol 3-phosphate + 2 H+ + Tetradecenoate (n-C14:1)  (cytosol)
   Genes: EKO11_4532
   MetaNetX MNXR101164

136. Lysophospholipase L2 (2-acylglycerophosphotidate, n-C16:0) (LPLIPAL2A160), EC 3.1.1.5
   2-hexadecanoyl-sn-glycerol 3-phosphate + H2O → Glycerol 3-phosphate + 2 H+ + Hexadecanoate (n-C16:0)  (cytosol)
   Genes: EKO11_4532
   MetaNetX MNXR101165

137. Lysophospholipase L2 (2-acylglycerophosphotidate, n-C16:1) (LPLIPAL2A161)
   2-hexadec-9-enoyl-sn-glycerol 3-phosphate + H2O → Glycerol 3-phosphate + 2 H+ + Hexadecenoate (n-C16:1)  (cytosol)
   Genes: EKO11_4532
   MetaNetX MNXR101166

138. Lysophospholipase L2 (2-acylglycerophosphotidate, n-C18:0) (LPLIPAL2A180), EC 3.1.1.5
   2-octadecanoyl-sn-glycerol 3-phosphate + H2O → Glycerol 3-phosphate + 2 H+ + Octadecanoate (n-C18:0)  (cytosol)
   Genes: EKO11_4532
   MetaNetX MNXR101167

139. Lysophospholipase L2 (2-acylglycerophosphotidate, n-C18:1) (LPLIPAL2A181)
   2-octadec-11-enoyl-sn-glycerol 3-phosphate + H2O → Glycerol 3-phosphate + 2 H+ + Octadecenoate (n-C18:1)  (cytosol)
   Genes: EKO11_4532
   MetaNetX MNXR101168

140. Lysophospholipase L2 (2-acylglycerophosphoethanolamine, n-C12:0) (LPLIPAL2E120)
   2-Acyl-sn-glycero-3-phosphoethanolamine (n-C12:0) + H2O → Dodecanoate (n-C12:0) + Sn-Glycero-3-phosphoethanolamine + H+  (cytosol)
   Genes: EKO11_4532
   MetaNetX MNXR101183

141. Lysophospholipase L2 (2-acylglycerophosphoethanolamine, n-C14:0) (LPLIPAL2E140)
   2-Acyl-sn-glycero-3-phosphoethanolamine (n-C14:0) + H2O → Sn-Glycero-3-phosphoethanolamine + H+ + Tetradecanoate (n-C14:0)  (cytosol)
   Genes: EKO11_4532
   MetaNetX MNXR101184

142. Lysophospholipase L2 (2-acylglycerophosphoethanolamine, n-C14:1) (LPLIPAL2E141)
   2-Acyl-sn-glycero-3-phosphoethanolamine (n-C14:1) + H2O → Sn-Glycero-3-phosphoethanolamine + H+ + Tetradecenoate (n-C14:1)  (cytosol)
   Genes: EKO11_4532
   MetaNetX MNXR101185

143. Lysophospholipase L2 (2-acylglycerophosphoethanolamine, n-C16:0) (LPLIPAL2E160), EC 3.1.1.5
   2-Acyl-sn-glycero-3-phosphoethanolamine (n-C16:0) + H2O → Sn-Glycero-3-phosphoethanolamine + H+ + Hexadecanoate (n-C16:0)  (cytosol)
   Genes: EKO11_4532
   MetaNetX MNXR101186

144. Lysophospholipase L2 (2-acylglycerophosphoethanolamine, n-C16:1) (LPLIPAL2E161)
   2-Acyl-sn-glycero-3-phosphoethanolamine (n-C16:1) + H2O → Sn-Glycero-3-phosphoethanolamine + H+ + Hexadecenoate (n-C16:1)  (cytosol)
   Genes: EKO11_4532
   MetaNetX MNXR101187

145. Lysophospholipase L2 (2-acylglycerophosphoethanolamine, n-C18:0) (LPLIPAL2E180), EC 3.1.1.5
   2-Acyl-sn-glycero-3-phosphoethanolamine (n-C18:0) + H2O → Sn-Glycero-3-phosphoethanolamine + H+ + Octadecanoate (n-C18:0)  (cytosol)
   Genes: EKO11_4532
   MetaNetX MNXR101188

146. Lysophospholipase L2 (2-acylglycerophosphoethanolamine, n-C18:1) (LPLIPAL2E181)
   2-Acyl-sn-glycero-3-phosphoethanolamine (n-C18:1) + H2O → Sn-Glycero-3-phosphoethanolamine + H+ + Octadecenoate (n-C18:1)  (cytosol)
   Genes: EKO11_4532
   MetaNetX MNXR101189

147. Lysophospholipase L2 (2-acylglycerophosphoglycerol, n-C12:0) (LPLIPAL2G120)
   2-Acyl-sn-glycero-3-phosphoglycerol (n-C12:0) + H2O → Dodecanoate (n-C12:0) + Glycerophosphoglycerol + H+  (cytosol)
   Genes: EKO11_4532
   MetaNetX MNXR101190

148. Lysophospholipase L2 (2-acylglycerophosphoglycerol, n-C14:0) (LPLIPAL2G140)
   2-Acyl-sn-glycero-3-phosphoglycerol (n-C14:0) + H2O → Glycerophosphoglycerol + H+ + Tetradecanoate (n-C14:0)  (cytosol)
   Genes: EKO11_4532
   MetaNetX MNXR101191

149. Lysophospholipase L2 (2-acylglycerophosphoglycerol, n-C14:1) (LPLIPAL2G141)
   2-Acyl-sn-glycero-3-phosphoglycerol (n-C14:1) + H2O → Glycerophosphoglycerol + H+ + Tetradecenoate (n-C14:1)  (cytosol)
   Genes: EKO11_4532
   MetaNetX MNXR101192

150. Lysophospholipase L2 (2-acylglycerophosphoglycerol, n-C16:0) (LPLIPAL2G160)
   2-Acyl-sn-glycero-3-phosphoglycerol (n-C16:0) + H2O → Glycerophosphoglycerol + H+ + Hexadecanoate (n-C16:0)  (cytosol)
   Genes: EKO11_4532
   MetaNetX MNXR101193

151. Lysophospholipase L2 (2-acylglycerophosphoglycerol, n-C16:1) (LPLIPAL2G161)
   2-Acyl-sn-glycero-3-phosphoglycerol (n-C16:1) + H2O → Glycerophosphoglycerol + H+ + Hexadecenoate (n-C16:1)  (cytosol)
   Genes: EKO11_4532
   MetaNetX MNXR101194

152. Lysophospholipase L2 (2-acylglycerophosphoglycerol, n-C18:0) (LPLIPAL2G180)
   2-Acyl-sn-glycero-3-phosphoglycerol (n-C18:0) + H2O → Glycerophosphoglycerol + H+ + Octadecanoate (n-C18:0)  (cytosol)
   Genes: EKO11_4532
   MetaNetX MNXR101195

153. Lysophospholipase L2 (2-acylglycerophosphoglycerol, n-C18:1) (LPLIPAL2G181)
   2-Acyl-sn-glycero-3-phosphoglycerol (n-C18:1) + H2O → Glycerophosphoglycerol + H+ + Octadecenoate (n-C18:1)  (cytosol)
   Genes: EKO11_4532
   MetaNetX MNXR101196

154. Phosphatidylglycerol phosphate phosphatase (periplasm, n-C18:0) (PGPP180pp), EC 3.1.3.27
   H2O + Phosphatidylglycerophosphate (dioctadecanoyl, n-C18:0) → Phosphatidylglycerol (dioctadecanoyl, n-C18:0) + Phosphate  (periplasm)
   Genes: EKO11_3431 or EKO11_2573
   MetaNetX MNXR102566

155. Cardiolipin synthase (periplasmic, n-C18:0) (CLPNS180pp)
   2 Phosphatidylglycerol (dioctadecanoyl, n-C18:0) ⇌ Cardiolipin (tetraoctadecanoyl, n-C18:0) + Glycerol  (periplasm)
   Genes: EKO11_3097 or EKO11_2603
   MetaNetX MNXR96787

156. Cardiolipin hydrolase (periplasm, n-C18:0) (CLPNH180pp)
   Cardiolipin (tetraoctadecanoyl, n-C18:0) + H2O → H+ + 1,2-dioctadecanoyl-sn-glycerol 3-phosphate + Phosphatidylglycerol (dioctadecanoyl, n-C18:0)  (periplasm)
   MetaNetX MNXR96779

157. Phosphatidate phosphatase (periplasmic, n-C18:0) (PAPA180pp)
   H2O + 1,2-dioctadecanoyl-sn-glycerol 3-phosphate → 1,2-Diacyl-sn-glycerol (dioctadecanoyl, n-C18:0) + Phosphate  (periplasm)
   Genes: EKO11_2573
   MetaNetX MNXR102354

158. Phospholipase A1 (phosphatidate, n-C18:0) (periplasm) (PLIPA1A180pp), EC 3.1.1.32
   H2O + 1,2-dioctadecanoyl-sn-glycerol 3-phosphate → 2-octadecanoyl-sn-glycerol 3-phosphate + Octadecanoate (n-C18:0)  (periplasm)
   Genes: EKO11_4536
   MetaNetX MNXR102972

159. Phospholipase A2 (phosphatidate, n-C18:0) (periplasm) (PLIPA2A180pp), EC 3.1.1.4
   H2O + 1,2-dioctadecanoyl-sn-glycerol 3-phosphate → 1-octadecanoyl-sn-glycerol 3-phosphate + H+ + Octadecanoate (n-C18:0)  (periplasm)
   Genes: EKO11_4536
   MetaNetX MNXR102994

160. Lysophospholipase L1 (2-acylglycerophosphotidate, n-C18:0) (periplasm) (LPLIPAL1A180pp), EC 3.1.1.5
   1-octadecanoyl-sn-glycerol 3-phosphate + H2O → Glycerol 3-phosphate + H+ + Octadecanoate (n-C18:0)  (periplasm)
   Genes: EKO11_3352
   MetaNetX MNXR101146

161. Phospholipase A2 (phosphatidylglycerol, n-C18:0) (periplasm) (PLIPA2G180pp)
   H2O + Phosphatidylglycerol (dioctadecanoyl, n-C18:0) → 1-Acyl-sn-glycero-3-phosphoglycerol (n-C18:0) + H+ + Octadecanoate (n-C18:0)  (periplasm)
   Genes: EKO11_4536
   MetaNetX MNXR103008

162. Lysophospholipase L1 (2-acylglycerophosphoglycerol, n-C18:0) (periplasm) (LPLIPAL1G180pp)
   1-Acyl-sn-glycero-3-phosphoglycerol (n-C18:0) + H2O → Glycerophosphoglycerol + H+ + Octadecanoate (n-C18:0)  (periplasm)
   Genes: EKO11_3352
   MetaNetX MNXR101160

163. Glycerophosphodiester phosphodiesterase (Glycerophosphoglycerol) (GPDDA4pp), EC 3.1.4.46
   Glycerophosphoglycerol + H2O → Glycerol 3-phosphate + Glycerol + H+  (periplasm)
   Genes: EKO11_1522
   MetaNetX MNXR100413

164. Cardiolipin synthase (periplasmic, n-C12:0) (CLPNS120pp)
   2 Phosphatidylglycerol (didodecanoyl, n-C12:0) ⇌ Cardiolipin (tetradodecanoyl, n-C12:0) + Glycerol  (periplasm)
   Genes: EKO11_3097 or EKO11_2603
   MetaNetX MNXR96781

165. Cardiolipin hydrolase (periplasm, n-C12:0) (CLPNH120pp)
   Cardiolipin (tetradodecanoyl, n-C12:0) + H2O → H+ + 1,2-didodecanoyl-sn-glycerol 3-phosphate + Phosphatidylglycerol (didodecanoyl, n-C12:0)  (periplasm)
   MetaNetX MNXR96774

166. Phosphatidate phosphatase (periplasmic, n-C12:0) (PAPA120pp)
   H2O + 1,2-didodecanoyl-sn-glycerol 3-phosphate → 1,2-Diacyl-sn-glycerol (didodecanoyl, n-C12:0) + Phosphate  (periplasm)
   Genes: EKO11_2573
   MetaNetX MNXR102347

167. Phospholipase A1 (phosphatidate, n-C12:0) (periplasm) (PLIPA1A120pp), EC 3.1.1.32
   H2O + 1,2-didodecanoyl-sn-glycerol 3-phosphate → 2-dodecanoyl-sn-glycerol 3-phosphate + Dodecanoate (n-C12:0)  (periplasm)
   Genes: EKO11_4536
   MetaNetX MNXR102967

168. Phospholipase A2 (phosphatidate, n-C12:0) (periplasm) (PLIPA2A120pp), EC 3.1.1.4
   H2O + 1,2-didodecanoyl-sn-glycerol 3-phosphate → 1-dodecanoyl-sn-glycerol 3-phosphate + Dodecanoate (n-C12:0) + H+  (periplasm)
   Genes: EKO11_4536
   MetaNetX MNXR102989

169. Lysophospholipase L1 (2-acylglycerophosphotidate, n-C12:0) (periplasm) (LPLIPAL1A120pp), EC 3.1.1.5
   1-dodecanoyl-sn-glycerol 3-phosphate + H2O → Dodecanoate (n-C12:0) + Glycerol 3-phosphate + H+  (periplasm)
   Genes: EKO11_3352
   MetaNetX MNXR101141

170. Phospholipase A1 (phosphatidylglycerol, n-C12:0) (periplasm) (PLIPA1G120pp)
   H2O + Phosphatidylglycerol (didodecanoyl, n-C12:0) → 2-Acyl-sn-glycero-3-phosphoglycerol (n-C12:0) + Dodecanoate (n-C12:0) + H+  (periplasm)
   Genes: EKO11_4536
   MetaNetX MNXR102981

171. Phospholipase A2 (phosphatidylglycerol, n-C12:0) (periplasm) (PLIPA2G120pp)
   H2O + Phosphatidylglycerol (didodecanoyl, n-C12:0) → 1-Acyl-sn-glycero-3-phosphoglycerol (n-C12:0) + Dodecanoate (n-C12:0) + H+  (periplasm)
   Genes: EKO11_4536
   MetaNetX MNXR103003

172. Lysophospholipase L1 (2-acylglycerophosphoglycerol, n-C12:0) (periplasm) (LPLIPAL1G120pp)
   1-Acyl-sn-glycero-3-phosphoglycerol (n-C12:0) + H2O → Dodecanoate (n-C12:0) + Glycerophosphoglycerol + H+  (periplasm)
   Genes: EKO11_3352
   MetaNetX MNXR101155

173. Cardiolipin synthase (periplasmic, n-C14:0) (CLPNS140pp)
   2 Phosphatidylglycerol (ditetradecanoyl, n-C14:0) ⇌ Cardiolipin (tetratetradecanoyl, n-C14:0) + Glycerol  (periplasm)
   Genes: EKO11_2603 or EKO11_3097
   MetaNetX MNXR96782

174. Cardiolipin hydrolase (periplasm, n-C14:0) (CLPNH140pp)
   Cardiolipin (tetratetradecanoyl, n-C14:0) + H2O → H+ + 1,2-ditetradecanoyl-sn-glycerol 3-phosphate + Phosphatidylglycerol (ditetradecanoyl, n-C14:0)  (periplasm)
   MetaNetX MNXR96775

175. Phosphatidate phosphatase (periplasmic, n-C14:0) (PAPA140pp)
   H2O + 1,2-ditetradecanoyl-sn-glycerol 3-phosphate → 1,2-Diacyl-sn-glycerol (ditetradecanoyl, n-C14:0) + Phosphate  (periplasm)
   Genes: EKO11_2573
   MetaNetX MNXR102348

176. Phospholipase A1 (phosphatidate, n-C14:0) (periplasm) (PLIPA1A140pp), EC 3.1.1.32
   H2O + 1,2-ditetradecanoyl-sn-glycerol 3-phosphate → 2-tetradecanoyl-sn-glycerol 3-phosphate + Tetradecanoate (n-C14:0)  (periplasm)
   Genes: EKO11_4536
   MetaNetX MNXR102968

177. Phospholipase A2 (phosphatidate, n-C14:0) (periplasm) (PLIPA2A140pp), EC 3.1.1.4
   H2O + 1,2-ditetradecanoyl-sn-glycerol 3-phosphate → 1-tetradecanoyl-sn-glycerol 3-phosphate + H+ + Tetradecanoate (n-C14:0)  (periplasm)
   Genes: EKO11_4536
   MetaNetX MNXR102990

178. Lysophospholipase L1 (2-acylglycerophosphotidate, n-C14:0) (periplasm) (LPLIPAL1A140pp), EC 3.1.1.5
   1-tetradecanoyl-sn-glycerol 3-phosphate + H2O → Glycerol 3-phosphate + H+ + Tetradecanoate (n-C14:0)  (periplasm)
   Genes: EKO11_3352
   MetaNetX MNXR101142

179. Phospholipase A1 (phosphatidylglycerol, n-C14:0) (periplasm) (PLIPA1G140pp)
   H2O + Phosphatidylglycerol (ditetradecanoyl, n-C14:0) → 2-Acyl-sn-glycero-3-phosphoglycerol (n-C14:0) + H+ + Tetradecanoate (n-C14:0)  (periplasm)
   Genes: EKO11_4536
   MetaNetX MNXR102982

180. Phospholipase A2 (phosphatidylglycerol, n-C14:0) (periplasm) (PLIPA2G140pp)
   H2O + Phosphatidylglycerol (ditetradecanoyl, n-C14:0) → 1-Acyl-sn-glycero-3-phosphoglycerol (n-C14:0) + H+ + Tetradecanoate (n-C14:0)  (periplasm)
   Genes: EKO11_4536
   MetaNetX MNXR103004

181. Lysophospholipase L1 (2-acylglycerophosphoglycerol, n-C14:0) (periplasm) (LPLIPAL1G140pp)
   1-Acyl-sn-glycero-3-phosphoglycerol (n-C14:0) + H2O → Glycerophosphoglycerol + H+ + Tetradecanoate (n-C14:0)  (periplasm)
   Genes: EKO11_3352
   MetaNetX MNXR101156

182. Cardiolipin synthase (periplasmic, n-C14:1) (CLPNS141pp)
   2 Phosphatidylglycerol (ditetradec-7-enoyl, n-C14:1) ⇌ Cardiolipin (tetratetradec-7-enoyl, n-C14:1) + Glycerol  (periplasm)
   Genes: EKO11_3097 or EKO11_2603
   MetaNetX MNXR96783

183. Cardiolipin hydrolase (periplasm, n-C14:1) (CLPNH141pp)
   Cardiolipin (tetratetradec-7-enoyl, n-C14:1) + H2O → H+ + 1,2-ditetradec-7-enoyl-sn-glycerol 3-phosphate + Phosphatidylglycerol (ditetradec-7-enoyl, n-C14:1)  (periplasm)
   MetaNetX MNXR96776

184. Phosphatidate phosphatase (periplasmic, n-C14:1) (PAPA141pp)
   H2O + 1,2-ditetradec-7-enoyl-sn-glycerol 3-phosphate → 1,2-Diacyl-sn-glycerol (ditetradec-7-enoyl, n-C14:1) + Phosphate  (periplasm)
   Genes: EKO11_2573
   MetaNetX MNXR102349

185. Phospholipase A1 (phosphatidate, n-C14:1) (periplasm) (PLIPA1A141pp), EC 3.1.1.32
   H2O + 1,2-ditetradec-7-enoyl-sn-glycerol 3-phosphate → 2-tetradec-7-enoyl-sn-glycerol 3-phosphate + Tetradecenoate (n-C14:1)  (periplasm)
   Genes: EKO11_4536
   MetaNetX MNXR102969

186. Phospholipase A2 (phosphatidate, n-C14:1) (periplasm) (PLIPA2A141pp), EC 3.1.1.4
   H2O + 1,2-ditetradec-7-enoyl-sn-glycerol 3-phosphate → 1-tetradec-7-enoyl-sn-glycerol 3-phosphate + H+ + Tetradecenoate (n-C14:1)  (periplasm)
   Genes: EKO11_4536
   MetaNetX MNXR102991

187. Lysophospholipase L1 (2-acylglycerophosphotidate, n-C14:1) (periplasm) (LPLIPAL1A141pp), EC 3.1.1.5
   1-tetradec-7-enoyl-sn-glycerol 3-phosphate + H2O → Glycerol 3-phosphate + H+ + Tetradecenoate (n-C14:1)  (periplasm)
   Genes: EKO11_3352
   MetaNetX MNXR101143

188. Phospholipase A1 (phosphatidylglycerol, n-C14:1) (periplasm) (PLIPA1G141pp)
   H2O + Phosphatidylglycerol (ditetradec-7-enoyl, n-C14:1) → 2-Acyl-sn-glycero-3-phosphoglycerol (n-C14:1) + H+ + Tetradecenoate (n-C14:1)  (periplasm)
   Genes: EKO11_4536
   MetaNetX MNXR102983

189. Phospholipase A2 (phosphatidylglycerol, n-C14:1) (periplasm) (PLIPA2G141pp)
   H2O + Phosphatidylglycerol (ditetradec-7-enoyl, n-C14:1) → 1-Acyl-sn-glycero-3-phosphoglycerol (n-C14:1) + H+ + Tetradecenoate (n-C14:1)  (periplasm)
   Genes: EKO11_4536
   MetaNetX MNXR103005

190. Lysophospholipase L1 (2-acylglycerophosphoglycerol, n-C14:1) (periplasm) (LPLIPAL1G141pp)
   1-Acyl-sn-glycero-3-phosphoglycerol (n-C14:1) + H2O → Glycerophosphoglycerol + H+ + Tetradecenoate (n-C14:1)  (periplasm)
   Genes: EKO11_3352
   MetaNetX MNXR101157

191. Cardiolipin synthase (periplasmic, n-C16:0) (CLPNS160pp)
   2 Phosphatidylglycerol (dihexadecanoyl, n-C16:0) ⇌ Cardiolipin (tetrahexadecanoyl, n-C16:0) + Glycerol  (periplasm)
   Genes: EKO11_3097 or EKO11_2603
   MetaNetX MNXR96784

192. Cardiolipin hydrolase (periplasm, n-C16:0) (CLPNH160pp)
   Cardiolipin (tetrahexadecanoyl, n-C16:0) + H2O → H+ + 1,2-dihexadecanoyl-sn-glycerol 3-phosphate + Phosphatidylglycerol (dihexadecanoyl, n-C16:0)  (periplasm)
   MetaNetX MNXR96777

193. Phosphatidate phosphatase (periplasmic, n-C16:0) (PAPA160pp), EC 3.1.3.4
   H2O + 1,2-dihexadecanoyl-sn-glycerol 3-phosphate → 1,2-Diacyl-sn-glycerol (dihexadecanoyl, n-C16:0) + Phosphate  (periplasm)
   Genes: EKO11_2573
   MetaNetX MNXR102350

194. Phospholipase A1 (phosphatidate, n-C16:0) (periplasm) (PLIPA1A160pp), EC 3.1.1.32
   H2O + 1,2-dihexadecanoyl-sn-glycerol 3-phosphate → 2-hexadecanoyl-sn-glycerol 3-phosphate + Hexadecanoate (n-C16:0)  (periplasm)
   Genes: EKO11_4536
   MetaNetX MNXR102970

195. Phospholipase A2 (phosphatidate, n-C16:0) (periplasm) (PLIPA2A160pp), EC 3.1.1.4
   H2O + 1,2-dihexadecanoyl-sn-glycerol 3-phosphate → 1-hexadecanoyl-sn-glycerol 3-phosphate + H+ + Hexadecanoate (n-C16:0)  (periplasm)
   Genes: EKO11_4536
   MetaNetX MNXR102992

196. Lysophospholipase L1 (2-acylglycerophosphotidate, n-C16:0) (periplasm) (LPLIPAL1A160pp), EC 3.1.1.5
   1-hexadecanoyl-sn-glycerol 3-phosphate + H2O → Glycerol 3-phosphate + H+ + Hexadecanoate (n-C16:0)  (periplasm)
   Genes: EKO11_3352
   MetaNetX MNXR101144

197. Phospholipase A1 (phosphatidylglycerol, n-C16:0) (periplasm) (PLIPA1G160pp)
   H2O + Phosphatidylglycerol (dihexadecanoyl, n-C16:0) → 2-Acyl-sn-glycero-3-phosphoglycerol (n-C16:0) + H+ + Hexadecanoate (n-C16:0)  (periplasm)
   Genes: EKO11_4536
   MetaNetX MNXR102984

198. Phospholipase A2 (phosphatidylglycerol, n-C16:0) (periplasm) (PLIPA2G160pp)
   H2O + Phosphatidylglycerol (dihexadecanoyl, n-C16:0) → 1-Acyl-sn-glycero-3-phosphoglycerol (n-C16:0) + H+ + Hexadecanoate (n-C16:0)  (periplasm)
   Genes: EKO11_4536
   MetaNetX MNXR103006

199. Lysophospholipase L1 (2-acylglycerophosphoglycerol, n-C16:0) (periplasm) (LPLIPAL1G160pp)
   1-Acyl-sn-glycero-3-phosphoglycerol (n-C16:0) + H2O → Glycerophosphoglycerol + H+ + Hexadecanoate (n-C16:0)  (periplasm)
   Genes: EKO11_3352
   MetaNetX MNXR101158

200. Cardiolipin synthase (periplasmic, n-C16:1) (CLPNS161pp)
   2 Phosphatidylglycerol (dihexadec-9-enoyl, n-C16:1) ⇌ Cardiolipin (tetrahexadec-9-enoyl, n-C16:1) + Glycerol  (periplasm)
   Genes: EKO11_2603 or EKO11_3097
   MetaNetX MNXR96786

201. Cardiolipin hydrolase (periplasm, n-C16:1) (CLPNH161pp)
   Cardiolipin (tetrahexadec-9-enoyl, n-C16:1) + H2O → H+ + 1,2-dihexadec-9-enoyl-sn-glycerol 3-phosphate + Phosphatidylglycerol (dihexadec-9-enoyl, n-C16:1)  (periplasm)
   MetaNetX MNXR96778

202. Phosphatidate phosphatase (periplasmic, n-C16:1) (PAPA161pp)
   H2O + 1,2-dihexadec-9-enoyl-sn-glycerol 3-phosphate → 1,2-Diacyl-sn-glycerol (dihexadec-9-enoyl, n-C16:1) + Phosphate  (periplasm)
   Genes: EKO11_2573
   MetaNetX MNXR102353

203. Phospholipase A1 (phosphatidate, n-C16:1) (periplasm) (PLIPA1A161pp)
   H2O + 1,2-dihexadec-9-enoyl-sn-glycerol 3-phosphate → 2-hexadec-9-enoyl-sn-glycerol 3-phosphate + Hexadecenoate (n-C16:1)  (periplasm)
   Genes: EKO11_4536
   MetaNetX MNXR102971

204. Phospholipase A2 (phosphatidate, n-C16:1) (periplasm) (PLIPA2A161pp)
   H2O + 1,2-dihexadec-9-enoyl-sn-glycerol 3-phosphate → 1-hexadec-9-enoyl-sn-glycerol 3-phosphate + H+ + Hexadecenoate (n-C16:1)  (periplasm)
   Genes: EKO11_4536
   MetaNetX MNXR102993

205. Lysophospholipase L1 (2-acylglycerophosphotidate, n-C16:1) (periplasm) (LPLIPAL1A161pp)
   1-hexadec-9-enoyl-sn-glycerol 3-phosphate + H2O → Glycerol 3-phosphate + H+ + Hexadecenoate (n-C16:1)  (periplasm)
   Genes: EKO11_3352
   MetaNetX MNXR101145

206. Phospholipase A1 (phosphatidylglycerol, n-C16:1) (periplasm) (PLIPA1G161pp)
   H2O + Phosphatidylglycerol (dihexadec-9-enoyl, n-C16:1) → 2-Acyl-sn-glycero-3-phosphoglycerol (n-C16:1) + H+ + Hexadecenoate (n-C16:1)  (periplasm)
   Genes: EKO11_4536
   MetaNetX MNXR102985

207. Phospholipase A2 (phosphatidylglycerol, n-C16:1) (periplasm) (PLIPA2G161pp)
   H2O + Phosphatidylglycerol (dihexadec-9-enoyl, n-C16:1) → 1-Acyl-sn-glycero-3-phosphoglycerol (n-C16:1) + H+ + Hexadecenoate (n-C16:1)  (periplasm)
   Genes: EKO11_4536
   MetaNetX MNXR103007

208. Lysophospholipase L1 (2-acylglycerophosphoglycerol, n-C16:1) (periplasm) (LPLIPAL1G161pp)
   1-Acyl-sn-glycero-3-phosphoglycerol (n-C16:1) + H2O → Glycerophosphoglycerol + H+ + Hexadecenoate (n-C16:1)  (periplasm)
   Genes: EKO11_3352
   MetaNetX MNXR101159

209. Cardiolipin synthase (periplasmic, n-C18:1) (CLPNS181pp)
   2 Phosphatidylglycerol (dioctadec-11-enoyl, n-C18:1) ⇌ Cardiolipin (tetraoctadec-11-enoyl, n-C18:1) + Glycerol  (periplasm)
   Genes: EKO11_3097 or EKO11_2603
   MetaNetX MNXR96788

210. Cardiolipin hydrolase (periplasm, n-C18:1) (CLPNH181pp)
   Cardiolipin (tetraoctadec-11-enoyl, n-C18:1) + H2O → H+ + 1,2-dioctadec-11-enoyl-sn-glycerol 3-phosphate + Phosphatidylglycerol (dioctadec-11-enoyl, n-C18:1)  (periplasm)
   MetaNetX MNXR96780

211. Phosphatidate phosphatase (periplasmic, n-C18:1) (PAPA181pp)
   H2O + 1,2-dioctadec-11-enoyl-sn-glycerol 3-phosphate → 1,2-Diacyl-sn-glycerol (dioctadec-11-enoyl, n-C18:1) + Phosphate  (periplasm)
   Genes: EKO11_2573
   MetaNetX MNXR102356

212. Phospholipase A1 (phosphatidate, n-C18:1) (periplasm) (PLIPA1A181pp)
   H2O + 1,2-dioctadec-11-enoyl-sn-glycerol 3-phosphate → 2-octadec-11-enoyl-sn-glycerol 3-phosphate + Octadecenoate (n-C18:1)  (periplasm)
   Genes: EKO11_4536
   MetaNetX MNXR102973

213. Phospholipase A2 (phosphatidate, n-C18:1) (periplasm) (PLIPA2A181pp)
   H2O + 1,2-dioctadec-11-enoyl-sn-glycerol 3-phosphate → 1-octadec-11-enoyl-sn-glycerol 3-phosphate + H+ + Octadecenoate (n-C18:1)  (periplasm)
   Genes: EKO11_4536
   MetaNetX MNXR102995

214. Lysophospholipase L1 (2-acylglycerophosphotidate, n-C18:1) (periplasm) (LPLIPAL1A181pp)
   1-octadec-11-enoyl-sn-glycerol 3-phosphate + H2O → Glycerol 3-phosphate + H+ + Octadecenoate (n-C18:1)  (periplasm)
   Genes: EKO11_3352
   MetaNetX MNXR101147

215. Phospholipase A2 (phosphatidylglycerol, n-C18:1) (periplasm) (PLIPA2G181pp)
   H2O + Phosphatidylglycerol (dioctadec-11-enoyl, n-C18:1) → 1-Acyl-sn-glycero-3-phosphoglycerol (n-C18:1) + H+ + Octadecenoate (n-C18:1)  (periplasm)
   Genes: EKO11_4536
   MetaNetX MNXR103009

216. Lysophospholipase L1 (2-acylglycerophosphoglycerol, n-C18:1) (periplasm) (LPLIPAL1G181pp)
   1-Acyl-sn-glycero-3-phosphoglycerol (n-C18:1) + H2O → Glycerophosphoglycerol + H+ + Octadecenoate (n-C18:1)  (periplasm)
   Genes: EKO11_3352
   MetaNetX MNXR101161

217. Phospholipase A1 (phosphatidylglycerol, n-C18:1) (periplasm) (PLIPA1G181pp)
   H2O + Phosphatidylglycerol (dioctadec-11-enoyl, n-C18:1) → 2-Acyl-sn-glycero-3-phosphoglycerol (n-C18:1) + H+ + Octadecenoate (n-C18:1)  (periplasm)
   Genes: EKO11_4536
   MetaNetX MNXR102987

218. Phospholipase A1 (phosphatidylglycerol, n-C18:0) (periplasm) (PLIPA1G180pp)
   H2O + Phosphatidylglycerol (dioctadecanoyl, n-C18:0) → 2-Acyl-sn-glycero-3-phosphoglycerol (n-C18:0) + H+ + Octadecanoate (n-C18:0)  (periplasm)
   Genes: EKO11_4536
   MetaNetX MNXR102986

219. Phosphatidylglycerol phosphate phosphatase (periplasm, n-C14:0) (PGPP120pp), EC 3.1.3.27
   H2O + Phosphatidylglycerophosphate (didodecanoyl, n-C12:0) → Phosphatidylglycerol (didodecanoyl, n-C12:0) + Phosphate  (periplasm)
   Genes: EKO11_3431 or EKO11_2573
   MetaNetX MNXR102560

220. Phosphatidylglycerol phosphate phosphatase (periplasm, n-C14:0) (PGPP140pp)
   H2O + Phosphatidylglycerophosphate (ditetradecanoyl, n-C14:0) → Phosphatidylglycerol (ditetradecanoyl, n-C14:0) + Phosphate  (periplasm)
   Genes: EKO11_3431 or EKO11_2573
   MetaNetX MNXR102561

221. Phosphatidylglycerol phosphate phosphatase (periplasm, n-C18:1) (PGPP181pp), EC 3.1.3.27
   H2O + Phosphatidylglycerophosphate (dioctadec-11-enoyl, n-C18:1) → Phosphatidylglycerol (dioctadec-11-enoyl, n-C18:1) + Phosphate  (periplasm)
   Genes: EKO11_3431 or EKO11_2573
   MetaNetX MNXR102567

222. Phosphatidylglycerol phosphate phosphatase (periplasm, n-C14:1) (PGPP141pp)
   H2O + Phosphatidylglycerophosphate (ditetradec-7-enoyl, n-C14:1) → Phosphatidylglycerol (ditetradec-7-enoyl, n-C14:1) + Phosphate  (periplasm)
   Genes: EKO11_3431 or EKO11_2573
   MetaNetX MNXR102562

223. Phosphatidylglycerol phosphate phosphatase (periplasm, n-C16:0) (PGPP160pp), EC 3.1.3.27
   H2O + Phosphatidylglycerophosphate (dihexadecanoyl, n-C16:0) → Phosphatidylglycerol (dihexadecanoyl, n-C16:0) + Phosphate  (periplasm)
   Genes: EKO11_3431 or EKO11_2573
   MetaNetX MNXR102563

224. Phosphatidylglycerol phosphate phosphatase (periplasm, n-C16:1) (PGPP161pp), EC 3.1.3.27
   H2O + Phosphatidylglycerophosphate (dihexadec-9-enoyl, n-C16:1) → Phosphatidylglycerol (dihexadec-9-enoyl, n-C16:1) + Phosphate  (periplasm)
   Genes: EKO11_3431 or EKO11_2573
   MetaNetX MNXR102565

225. Phospholipase A1 (phosphatidylethanolamine, n-C12:0) (periplasm) (PLIPA1E120pp)
   H2O + Phosphatidylethanolamine (didodecanoyl, n-C12:0) → 2-Acyl-sn-glycero-3-phosphoethanolamine (n-C12:0) + Dodecanoate (n-C12:0) + H+  (periplasm)
   Genes: EKO11_4536
   MetaNetX MNXR102974

226. Phospholipase A1 (phosphatidylethanolamine, n-C14:0) (periplasm) (PLIPA1E140pp)
   H2O + Phosphatidylethanolamine (ditetradecanoyl, n-C14:0) → 2-Acyl-sn-glycero-3-phosphoethanolamine (n-C14:0) + H+ + Tetradecanoate (n-C14:0)  (periplasm)
   Genes: EKO11_4536
   MetaNetX MNXR102975

227. Phospholipase A1 (phosphatidylethanolamine, n-C14:1) (periplasm) (PLIPA1E141pp)
   H2O + Phosphatidylethanolamine (ditetradec-7-enoyl, n-C14:1) → 2-Acyl-sn-glycero-3-phosphoethanolamine (n-C14:1) + H+ + Tetradecenoate (n-C14:1)  (periplasm)
   Genes: EKO11_4536
   MetaNetX MNXR102976

228. Phospholipase A1 (phosphatidylethanolamine, n-C16:0) (periplasm) (PLIPA1E160pp), EC 3.1.1.32
   H2O + Phosphatidylethanolamine (dihexadecanoyl, n-C16:0) → 2-Acyl-sn-glycero-3-phosphoethanolamine (n-C16:0) + H+ + Hexadecanoate (n-C16:0)  (periplasm)
   Genes: EKO11_4536
   MetaNetX MNXR102977

229. Phospholipase A1 (phosphatidylethanolamine, n-C16:1) (periplasm) (PLIPA1E161pp)
   H2O + Phosphatidylethanolamine (dihexadec-9enoyl, n-C16:1) → 2-Acyl-sn-glycero-3-phosphoethanolamine (n-C16:1) + H+ + Hexadecenoate (n-C16:1)  (periplasm)
   Genes: EKO11_4536
   MetaNetX MNXR102978

230. Phospholipase A1 (phosphatidylethanolamine, n-C18:0) (periplasm) (PLIPA1E180pp), EC 3.1.1.32
   H2O + Phosphatidylethanolamine (dioctadecanoyl, n-C18:0) → 2-Acyl-sn-glycero-3-phosphoethanolamine (n-C18:0) + H+ + Octadecanoate (n-C18:0)  (periplasm)
   Genes: EKO11_4536
   MetaNetX MNXR102979

231. Phospholipase A1 (phosphatidylethanolamine, n-C18:1) (periplasm) (PLIPA1E181pp)
   H2O + Phosphatidylethanolamine (dioctadec-11-enoyl, n-C18:1) → 2-Acyl-sn-glycero-3-phosphoethanolamine (n-C18:1) + H+ + Octadecenoate (n-C18:1)  (periplasm)
   Genes: EKO11_4536
   MetaNetX MNXR102980

232. Phospholipase A2 (phosphatidylethanolamine, n-C12:0) (periplasm) (PLIPA2E120pp)
   H2O + Phosphatidylethanolamine (didodecanoyl, n-C12:0) → 1-Acyl-sn-glycero-3-phosphoethanolamine (n-C12:0) + Dodecanoate (n-C12:0) + H+  (periplasm)
   Genes: EKO11_4536
   MetaNetX MNXR102996

233. Lysophospholipase L1 (2-acylglycerophosphoethanolamine, n-C12:0) (periplasm) (LPLIPAL1E120pp)
   1-Acyl-sn-glycero-3-phosphoethanolamine (n-C12:0) + H2O → Dodecanoate (n-C12:0) + Sn-Glycero-3-phosphoethanolamine + H+  (periplasm)
   Genes: EKO11_3352
   MetaNetX MNXR101148

234. Glycerophosphodiester phosphodiesterase (Glycerophosphoethanolamine) (GPDDA2pp), EC 3.1.4.46, 3.1.4.2
   Sn-Glycero-3-phosphoethanolamine + H2O → Ethanolamine + Glycerol 3-phosphate + H+  (periplasm)
   Genes: EKO11_1522
   Rhea 29320, 29322; KEGG R01470; MetaNetX MNXR100411

235. Phospholipase A2 (phosphatidylethanolamine, n-C14:0) (periplasm) (PLIPA2E140pp)
   H2O + Phosphatidylethanolamine (ditetradecanoyl, n-C14:0) → 1-Acyl-sn-glycero-3-phosphoethanolamine (n-C14:0) + H+ + Tetradecanoate (n-C14:0)  (periplasm)
   Genes: EKO11_4536
   MetaNetX MNXR102997

236. Lysophospholipase L1 (2-acylglycerophosphoethanolamine, n-C14:0) (periplasm) (LPLIPAL1E140pp)
   1-Acyl-sn-glycero-3-phosphoethanolamine (n-C14:0) + H2O → Sn-Glycero-3-phosphoethanolamine + H+ + Tetradecanoate (n-C14:0)  (periplasm)
   Genes: EKO11_3352
   MetaNetX MNXR101149

237. Phospholipase A2 (phosphatidylethanolamine, n-C14:1) (periplasm) (PLIPA2E141pp)
   H2O + Phosphatidylethanolamine (ditetradec-7-enoyl, n-C14:1) → 1-Acyl-sn-glycero-3-phosphoethanolamine (n-C14:1) + H+ + Tetradecenoate (n-C14:1)  (periplasm)
   Genes: EKO11_4536
   MetaNetX MNXR102998

238. Lysophospholipase L1 (2-acylglycerophosphoethanolamine, n-C14:1) (periplasm) (LPLIPAL1E141pp)
   1-Acyl-sn-glycero-3-phosphoethanolamine (n-C14:1) + H2O → Sn-Glycero-3-phosphoethanolamine + H+ + Tetradecenoate (n-C14:1)  (periplasm)
   Genes: EKO11_3352
   MetaNetX MNXR101150

239. Phospholipase A2 (phosphatidylethanolamine, n-C16:0) (periplasm) (PLIPA2E160pp)
   H2O + Phosphatidylethanolamine (dihexadecanoyl, n-C16:0) → 1-Acyl-sn-glycero-3-phosphoethanolamine (n-C16:0) + H+ + Hexadecanoate (n-C16:0)  (periplasm)
   Genes: EKO11_4536
   MetaNetX MNXR102999

240. Lysophospholipase L1 (2-acylglycerophosphoethanolamine, n-C16:0) (periplasm) (LPLIPAL1E160pp)
   1-Acyl-sn-glycero-3-phosphoethanolamine (n-C16:0) + H2O → Sn-Glycero-3-phosphoethanolamine + H+ + Hexadecanoate (n-C16:0)  (periplasm)
   Genes: EKO11_3352
   Rhea 40891, 40893; MetaNetX MNXR101151

241. Phospholipase A2 (phosphatidylethanolamine, n-C16:1) (periplasm) (PLIPA2E161pp)
   H2O + Phosphatidylethanolamine (dihexadec-9enoyl, n-C16:1) → 1-Acyl-sn-glycero-3-phosphoethanolamine (n-C16:1) + H+ + Hexadecenoate (n-C16:1)  (periplasm)
   Genes: EKO11_4536
   MetaNetX MNXR103000

242. Lysophospholipase L1 (2-acylglycerophosphoethanolamine, n-C16:1) (periplasm) (LPLIPAL1E161pp)
   1-Acyl-sn-glycero-3-phosphoethanolamine (n-C16:1) + H2O → Sn-Glycero-3-phosphoethanolamine + H+ + Hexadecenoate (n-C16:1)  (periplasm)
   Genes: EKO11_3352
   MetaNetX MNXR101152

243. Phospholipase A2 (phosphatidylethanolamine, n-C18:0) (periplasm) (PLIPA2E180pp)
   H2O + Phosphatidylethanolamine (dioctadecanoyl, n-C18:0) → 1-Acyl-sn-glycero-3-phosphoethanolamine (n-C18:0) + H+ + Octadecanoate (n-C18:0)  (periplasm)
   Genes: EKO11_4536
   MetaNetX MNXR143296

244. Lysophospholipase L1 (2-acylglycerophosphoethanolamine, n-C18:0) (periplasm) (LPLIPAL1E180pp)
   1-Acyl-sn-glycero-3-phosphoethanolamine (n-C18:0) + H2O → Sn-Glycero-3-phosphoethanolamine + H+ + Octadecanoate (n-C18:0)  (periplasm)
   Genes: EKO11_3352
   MetaNetX MNXR143196

245. Phospholipase A2 (phosphatidylethanolamine, n-C18:1) (periplasm) (PLIPA2E181pp)
   H2O + Phosphatidylethanolamine (dioctadec-11-enoyl, n-C18:1) → 1-Acyl-sn-glycero-3-phosphoethanolamine (n-C18:1) + H+ + Octadecenoate (n-C18:1)  (periplasm)
   Genes: EKO11_4536
   MetaNetX MNXR103002

246. Lysophospholipase L1 (2-acylglycerophosphoethanolamine, n-C18:1) (periplasm) (LPLIPAL1E181pp)
   1-Acyl-sn-glycero-3-phosphoethanolamine (n-C18:1) + H2O → Sn-Glycero-3-phosphoethanolamine + H+ + Octadecenoate (n-C18:1)  (periplasm)
   Genes: EKO11_3352
   MetaNetX MNXR101154